Hutchinson2016 - Vascular phenotype identification and anti-angiogenic treatment recommendation (BioModels MODEL1911130007)

This is a spatially averaged multiscale mathematical model of tumor angiogenesis. The model describes the dynamics of VEGF, Ang1, Ang2, and PDGF, coupled with those of mature and immature endothelial cells and pericyte cells.
Publication: Vascular phenotype identification and anti-angiogenic treatment recommendation: A pseudo-multiscale mathematical model of angiogenesis. | Hutchinson LG, Gaffney EA, Maini PK, Wagg J, Phipps A, Byrne HM | Journal of theoretical biology , 6/ 2016 , Volume 398 , pages: 162-180 , PubMed ID: 26987523 | Wolfson Centre for Mathematical Biology, Mathematical Institute, University of Oxford, Andrew Wiles Building, Radcliffe Observatory Quarter, Woodstock Road, Oxford OX2 6GG, UK. Electronic address: [e-mail removed]. | The development of anti-angiogenic drugs for cancer therapy has yielded some promising candidates, but novel approaches for interventions to angiogenesis have led to disappointing results. In addition, there is a shortage of biomarkers that are predictive of response to anti-angiogenic treatments. Consequently, the complex biochemical and physiological basis for tumour angiogenesis remains incompletely understood. We have adopted a mathematical approach to address these issues, formulating a spatially averaged multiscale model that couples the dynamics of VEGF, Ang1, Ang2 and PDGF, with those of mature and immature endothelial cells and pericyte cells. The model reproduces qualitative experimental results regarding pericyte coverage of vessels after treatment by anti-Ang2, anti-VEGF and combination anti-VEGF/anti-Ang2 antibodies. We used the steady state behaviours of the model to characterise angiogenic and non-angiogenic vascular phenotypes, and used mechanistic perturbations representing hypothetical anti-angiogenic treatments to generate testable hypotheses regarding transitions to non-angiogenic phenotypes that depend on the pre-treatment vascular phenotype. Additionally, we predicted a synergistic effect between anti-VEGF and anti-Ang2 treatments when applied to an immature pre-treatment vascular phenotype, but not when applied to a normalised angiogenic pre-treatment phenotype. Based on these findings, we conclude that changes in vascular phenotype are predicted to be useful as an experimental biomarker of response to treatment. Further, our analysis illustrates the potential value of non-spatial mathematical models for generating tractable predictions regarding the action of anti-angiogenic therapies.

Format: SBML (L2V4)

Annotations: hasTaxon (1 statement); Taxonomy Homo sapiens; hasProperty (2 statements); Mathematical Modelling Ontology Ordinary differential equation model; NCIt Tumor Angiogenesis